# LAUBINGER_SE-1_CBP-MUTANT/WT_DN

Organism: Arabidopsis thaliana
Source: PlantGSEA

Down-regulated in se-1 and at least one of the two cbp mutants relative to WT (TableS2 PubmedID:18550839)

Genes (166):
AT4G16830, CZF1, AT1G22750, AT5G06590, AE7, FRS12, AT5G18770, SPL10, AT1G75180, KEA6, AT3G06150, AT2G18770, AT5G22875, MAT3, AT3G51650, AT3G50620, AT2G17340, REF4, AT2G24360, WLIM2a, AT3G05165, AT3G15970, AT1G15180, AT2G36885, AT5G50000,
SRF1, AT2G36570, NPSN12, AT5G58330, ACT3, NPQ7, AT1G77370, ZIGA4, ABCC13, SPPL4, NUC-L1, BT2, ULP1D, AILP1, ARL, GBF1, ANT, GA3, AT2G02910, PDIL5-3, AT3G52390, ABCF3, AT3G20395, AT4G27620, HD2C,
Tudor2, BETA-OHASE 2, SERK1, AT2G17033, AAE3, RIN3, AAE16, AT4G02610, AT1G80810, ELI3-2, GLR5, RPP4, EMB1873, AT3G61210, SNRK2.10, BZIP60, TBP2, CPL4, AT5G48960, ECR1, ARP2, AT1G60590, HGL1, ECA3, BZIP24,
ARP4, AT1G20060, AT3G54500, APT5, HA2, EMB2369, CHR11, AT5G64220, HTA11, AT1G61260, WRNEXO, AT5G55220, ACA1, AT5G17530, AT1G52360, JAR1, AT2G35880, XRN3, AT5G01460, GAMMA-ADAPTIN 1, ASG1, HPT1, AT2G20670, ARR9, AT5G22850,
RBP1, APT1, AT2G26600, KUP3, NRPE7, BIO2, AT5G55400, AT4G19400, TPR15, AT1G69170, SEC6, BBX16, AT3G15770, ATSIK, UBL5, AT1G18180, RTV1, ZFP7, AT3G58730, ACP3, AT5G16890, MES5, AT5G44000, GAPCP-2, SYP61,
AT1G55340, AT4G10790, AT1G50570, AT3G58470, MUB6, AT5G07630, RL2, MCM8, UTR6, AT5G35753, AT3G20390, NUDT3, BEL10, AT2G46320, AT3G04210, AT4G14160, CSTF64, CEST, AT3G62940, AT5G52547, AT1G16170, AT1G27290, GBF3, ACP2, AT3G57940,
AT1G21560, AT1G27430, AT4G30600, AT4G30310, CAT3, NTMC2T6.1, AT1G67460, AT3G56310, AT4G00990, AT5G16980, CAND1, AT2G28370, AT5G09380, IMPA-1, AT3G30390, AT4G31170

Collection: Literature
